Organism: Mus musculus

Receptors in cell-cell communication lists:
- Lrp8 (Low-density lipoprotein receptor-related protein 8): listed by Baccin 2020, Cain 2020, CellChatDB v2, CellTalkDB, ConnectomeDB2025, LIANA mouse consensus, NicheNet v1, OmniPath ligrecextra, Skelly 2018; [this ligand] signalling; ecm-receptor; stimulation; secreted ligand; curators' verdict: not expressed; PMID 14578885, 12670700, 30304853, 21460838, 10571240, 12167620, 12899622, 21844191, 16504486, 10571241, 17548821, 28123028, 23951306, 28446613
- Vldlr (Very low-density lipoprotein receptor): listed by Baccin 2020, Cain 2020, CellChatDB v2, CellTalkDB, ConnectomeDB2025, LIANA mouse consensus, NicheNet v1, OmniPath ligrecextra, Skelly 2018; [this ligand] signalling; ecm-receptor; stimulation; secreted ligand; curators' verdict: not expressed; PMID 14578885, 12670700, 10571240, 10571241, 12899622, 21844191, 16504486, 14724251, 28123028, 11278667
- Itga3 (Integrin alpha-3): listed by Cain 2020, CellTalkDB, ConnectomeDB2025, NicheNet v1, OmniPath ligrecextra, Skelly 2018; stimulation; PMID 10939329
- Itgb1 (Integrin beta-1): listed by Cain 2020, CellTalkDB, ConnectomeDB2025, NicheNet v1, OmniPath ligrecextra, Skelly 2018; inhibition; PMID 10939329, 10725376
- Itga2b (Integrin alpha-IIb): listed by CellTalkDB, ConnectomeDB2025; PMID 28943410
- Itga3+Itgb1: listed by CellChatDB v2, LIANA mouse consensus; [this ligand] signalling; ecm-receptor; KEGG: mmu04512
- Itgb3 (Integrin beta-3): listed by CellTalkDB, ConnectomeDB2025; PMID 28943410
- Efnb3 (Ephrin-B3): listed by ConnectomeDB2025; PMID 21460838
- Itga5 (Integrin alpha-5): listed by CellTalkDB; PMID 23083738
- Notch1 (Neurogenic locus notch homolog protein 1): listed by CellTalkDB; PMID 18957219
- Stab2 (Stabilin-2): listed by ConnectomeDB2025; inferred from the human pair; PMID 36325910

Ligand: Reln
Protein name: Reelin